Organism: Homo sapiens
Assembly: Heterodimer

Components:
KPNA7 (Importin subunit alpha-8, UniProt A9QM74), 1 copy
KPNB1 (Importin subunit beta-1, UniProt Q14974), 1 copy

Evidence: physical interaction evidence used in manual assertion (ECO:0000353); intact:EBI-13942718
References: PMID 20701745, PMID 26173234, PMID 20818336

Complex: Importin complex, KPNA7 variant
Complex Portal accession: CPX-1066
Also called: Importin complex alpha8-beta1; Karyopherin complex; IMA8-IMB1 complex

A nuclear import complex that functions as a nuclear import receptor for proteins containing a nuclear localisation signal (NLS). Subunit KPNA7 specifically and directly binds to substrates containing either a simple or bipartite NLS motif. Docking of the importin/substrate complex to the nuclear pore complex (NPC) is mediated by KPNB1. KPNB1 binds to nucleoporin FxFG repeats and the complex is subsequently translocated through the pore by an energy requiring, RAN-dependent mechanism. At the nucleoplasmic side of the NPC, RAN-GTP (P62826) binds to KPNB1, the three components separate and KPNA7 and KPNB1 are re-exported from the nucleus to the cytoplasm where GTP is hydrolysed. The directionality of nuclear import is thought to be conferred by an asymmetric distribution of the GTP- and GDP-bound forms of RAN between the cytoplasm and nucleus.

Properties: The N-terminal importin-beta-binding (IBB) domain of the alpha chain also contains the nuclear targeting signal. The beta chain interacts with RAN via its N-terminal HEAT domains and with the IBB domain of the alpha chain via its C-terminus. It probably binds the nuclear pore complex via several of its HEAT domains.

Gene Ontology: cytosol (GO:0005829); nucleoplasm (GO:0005654); protein import into nucleus (GO:0006606); nuclear import signal receptor activity (GO:0061608); NLS-dependent protein nuclear import complex (GO:0042564)